Regulon: abrB regulon
Species: Bacillus subtilis 168
Database: CoryneRegNet 7
Regulator gene: BSU_00370, transcriptional regulator for transition state genes (AbrB-SurF)

Targets (24):
- abrB (BSU_00370), transcriptional regulator for transition state genes (AbrB-SurF): site CAAAATGATTGACGATTATTGGAAACCTTG, experimental (DBTBS), PMID 2504584
- aprE (BSU_10300), serine alkaline protease (Ca(2+)-dependent subtilisin E): site AAAATCATCTCAAAAAAATGGGTCTACTAAAATATTATTCCATCTATTACAATAAATTCACAGAATAGTCTTT, experimental (DBTBS), PMID 3082852, 2504584, 12950930
Operon starting at BSU_11190
  - argC (BSU_11190), N-acetylglutamate gamma-semialdehyde dehydrogenase: experimental (DBTBS), PMID 7511775
- citB (BSU_18000), aconitate hydratase (bifunctional aconitase): site TTTACTTATGTATGATTTTGTTTTAATATGAAATTGTGAGAAAATTGTG, experimental (DBTBS), PMID 12591885
- comK (BSU_10420), competence transcription factor (CTF): site CATTAAATATCATTAAAAGATGATTTTATCTTAAATGTTAAAAAAACCTGTCGTTTTACAAAAACAGATGATAGATTATTAGTATAAATTTTGCAGAAAAAGGATGGAGGCCATAATATG, experimental (DBTBS), PMID 12586407, 8083167
Operon starting at BSU_12920
  - dppA (BSU_12920), D-alanyl-aminopeptidase: site TTTAATATAATTTGTTAGAATATTCATAATTTAG, experimental (DBTBS), PMID 1766371
Operon starting at BSU_15280
  - ftsA (BSU_15280), cell-division protein essential for Z-ring assembly: site AATAAACATAAAATGTGAA and TTCTGTTGTTATTTTTTGTTACAC, experimental (DBTBS), PMID 7592498
Operon starting at BSU_39340
  - hutP (BSU_39340), transcriptional antiterminator: site CAATTGAAACCGCTTCCAAAAAG, experimental (DBTBS), PMID 8144456
Operon starting at BSU_31450
  - kinB (BSU_31450), two-component sensor potassium-binding histidine kinase: site TTTTACTTCTAATATTTAGTGTTATAATA, experimental (DBTBS), PMID 7592498
Operon starting at BSU_34440
  - pbpE (BSU_34440), penicillin-binding protein 4*: site ATGTGATGGGTTAAAAAGGATCTCT and GGATTTTTCAAAATATTTGAAACGTT, experimental (DBTBS), PMID 7592498
Operon starting at BSU_35910
  - rbsR (BSU_35910), ribose operon repressor (LacI family, D-ribose): site GAAATCTTCATCCATATTTGTGAAGACTTTGTCAAAAAAAGAGTGAAAACCTTAAATTTTTCAATTATATATACAAT and CTATGTAAACGGTTACATAAACAAGGAGGAGCT, experimental (DBTBS), PMID 7592460
- rok (BSU_14240), repressor of comK: experimental (DBTBS), PMID 11849533
Operon starting at BSU_37350
  - sboA (BSU_37350), subtilosin A: experimental (DBTBS), PMID 10572140
- senS (BSU_08810), transcriptional regulator (repressor of ScoC): experimental (DBTBS), PMID 8323536
- sigH (BSU_00980), RNA polymerase sigma-30 factor (sigma(H)): site TGACGCTTTTTTGCCCAATACTGTATAATATTTCTATCTA, experimental (DBTBS), PMID 7592498
Operon starting at BSU_01730
  - sigW (BSU_01730), RNA polymerase ECF(extracytoplasmic function)-type sigma factor W: site GAGGTTAGATAAATATGGAAATGATGA, experimental (DBTBS), PMID 12076816
Operon starting at BSU_24600
  - sinI (BSU_24600), antagonist of SinR: site TTTAATGGCAAATGACTTCCAGA, experimental (DBTBS), PMID 7635837, 11751836, 15057450
- spo0E (BSU_13640), negative regulatory phosphatase acting on Spo0A-P (sporulation): site TATGTTTACAAATAAAGTATAATCTGTAATAATGC, experimental (DBTBS), PMID 2504584
- spoVG (BSU_00490), regulator required for spore cortex synthesis (stage V sporulation): site TAACTATATCCTATTTTTTCAAAAAATATTTTAAAAACGAGCAGGATTTCAGAAAAAATCGTGGAATTGA, experimental (DBTBS), PMID 6414720, 2437099, 1850083
- yoaW (BSU_18780), biofilm forming exported protein: experimental (DBTBS), PMID 15101989
Operon starting at BSU_35130
  - yvlA (BSU_35130), hypothetical protein: site TTAAAATCCAATTTCCGTAAATCGG, experimental (DBTBS), PMID 12076816
Operon starting at BSU_39890
  - yxbB (BSU_39890), putative S-adenosylmethionine-dependent methyltransferase: experimental (DBTBS), PMID 15101989
Operon starting at BSU_39880
  - yxbC (BSU_39880), hypothetical protein: experimental (DBTBS), PMID 15101989
- yxzE (BSU_38790), putative bacteriocin: site TCATCCGTATAACAGATATGGTGAAAAAAGGGAGTGACGCGA, experimental (DBTBS), PMID 12076816
